HIV Vpr to cell cycle G2M
KEGG network element N00457, Homo sapiens
Type: Pathogen

## Definition
Vpr -| (CCNB+CDK1)

## Steps
1. Vpr (vpr) inhibits (CCNB+CDK1) ((CCNB1, CCNB2, CCNB3)+CDK1).

## Perturbants
  K22202 (Vpr)  vpr; HIV-1 virus protein R

## Genes
  CCNB1; cyclin B1 (GeneID 891)
  CCNB2; cyclin B2 (GeneID 9133)
  CCNB3; cyclin B3 (GeneID 85417)
  CDK1; cyclin dependent kinase 1 (GeneID 983)

## Network maps
  Human immunodeficiency virus 1 (HIV-1) (nt06161)

## Pathways
  Human immunodeficiency virus 1 infection (hsa05170)

## Diseases
  HIV infection (H01563)

## References
  Bagga S and Bouchard MJ. Cell cycle regulation during viral infection. Methods Mol Biol 1170:165-227 (2014) doi:10.1007/978-1-4939-0888-2_10
  He J et al. Human immunodeficiency virus type 1 viral protein R (Vpr) arrests cells in the G2 phase of the cell cycle by inhibiting p34cdc2 activity. J Virol 69:6705-11 (1995) PMID:7474080
